Reaction: S-adenosyl-L-homocysteine + H(+) + Co-precorrin-5A = S-adenosyl-L-methionine + Cobalt-precorrin 4
Mass and charge balanced.

The same reaction in each source database:
- BiGG: S-Adenosyl-L-homocysteine + H+ + Cobalt-precorrin-5a = S-Adenosyl-L-methionine + Cobalt-precorrin 4
- BiGG: S-Adenosyl-L-homocysteine + Cobalt-precorrin-5a = S-Adenosyl-L-methionine + Cobalt-precorrin 4

Names: Cobalt precorrin 4 methyltransferase; cobalt-precorrin-4 methyltransferase
EC numbers: 2.1.1.271 (cobalt-precorrin-4 methyltransferase)
Source identifiers: BiGG CODSCL4MT, BiGG CODSCL4MT_1
MetaNetX MNXR153232
